A KEGG ortholog group

Functional classification:
KEGG Orthology (KO) > Brite Hierarchies > Protein families: genetic information processing > Transcription factors
Transcription factors > Eukaryotic type > Basic leucine zipper (bZIP) > AP-1(-like) components, Fos

This ortholog is activating transcription factor 3.
KEGG ortholog K21406
Symbol: ATF3, A3-3

Genes in model organisms:
Drosophila melanogaster (fruit fly): Atf3

References:
Rynes J et al. Activating transcription factor 3 regulates immune and metabolic homeostasis. Mol Cell Biol 32:3949-62 (2012) doi:10.1128/MCB.00429-12
